TNK1
Organism: Homo sapiens
Modification: phosphorylation
Protein name: Non-receptor tyrosine-protein kinase TNK1

Substrates and sites (the sources may list a subunit or partner of the modifying enzyme):
TNK1: Tyr277 [SIGNOR; PMID 36334623]